# Triolein I 131 (USAN)
KEGG drug D06244
Also called: Raolein (TN)

Efficacy:
- Diagnostic aid (absorption test), Radioactive agent

Cross-references:
- PubChem: 47207902
